Drug: Glutamic acid (USAN)
KEGG drug D04341
Also called: DL-Glutamic acid

Properties
  Formula: C5H9NO4
  Exact mass: 147.0532
  Mol weight: 147.13

Efficacy
  Supplement (glutamic acid)

Classification
  Risk category of Japanese OTC drugs > Third-class OTC drugs > Inorganic and organic chemicals > Glutamic acid

Comment
  See L-Glutamic acid
  Same as: C00302

Cross-references
  CAS: 617-65-2
  PubChem: 47206256
  ChEBI: 18237
  LigandBox: D04341
  NIKKAJI: J44.437E
